Organism: Homo sapiens

Regulation collected from pathway and interaction resources:
1. Signalling regulators without a cited paper, each acts on [this gene product]: [this gene product], CLDN11 [Baccin2019]

Intercellular roles and location: cell surface, cell surface ligand, receptor

Target: B4DFI2
Identifier: B4DFI2